kojibiose hydrolase
EC 3.2.1.216
Class: Hydrolases > Glycosylases > Glycosidases, i.e. enzymes that hydrolyse O- and S-glycosyl compounds
Systematic name: kojibiose glucohydrolase (configuration-inverting)
Also called: kojibiase

Reaction:
  kojibiose + H2O = beta-D-glucopyranose + D-glucopyranose

Reactions in KEGG:
  2-alpha-D-Glucosyl-D-glucose + H2O <=> beta-D-Glucose + D-Glucose (R12983)

Substrates:
  kojibiose; H2O

Products:
  beta-D-glucopyranose; D-glucopyranose

Comment:
  The enzyme, characterized from the bacteria Flavobacterium johnsoniae and Mucilaginibacter mallensis, uses anomer-inverting mechanism to release beta-glucose from the non-reducing ends of kojibiose and alpha-1,2-oligoglucans with a higher degree of polymerization.

Orthologs:
  kojibiose hydrolase (K25766)

History:
  EC 3.2.1.216 created 2022

References:
  Nakamura S et al. Structure of a bacterial alpha-1,2-glucosidase defines mechanisms of hydrolysis and substrate specificity in GH65 family hydrolases. J Biol Chem 297:101366 (2021) PMID:34728215
  De Beul E et al. Discovery of a Kojibiose Hydrolase by Analysis of Specificity-Determining Correlated Positions in Glycoside Hydrolase Family 65. Molecules 26:6321 (2021) PMID:34684901
